BTZ-conjugated TiN NPs via reversible boronate ester bonds for synergistic unfolded protein response (UPR) activation through combination of proteasome inhibition and sonodynamic therapy (SDT)
Spatiotemporal activation of unfolded protein response by combined sonodynamic therapy and proteasome inhibition with bortezomib-conjugated TiN nanoparticles. Dan Yin, et al. Bioact Mater. 2026 Jul;61(NA). PMC12964231, S1

Schematic illustration of BTZ-conjugated TiN NPs via reversible boronate ester bonds for synergistic unfolded protein response (UPR) activation through combination of proteasome inhibition and sonodynamic therapy (SDT). a) Discovery of carminic acid (CA) for BTZ loading though pH- and US-responsive dynamic covalent boronate ester bonds. After screening from polyphenol compound library, CA was found to interact to BTZ through reversible boronate ester bonds, and controlled drug release can be realized by the acidic environment and US irradiation. b) Preparation of BSA-CA coated TiN NPs and BTZ loading based on the intermolecular coordination between BTZ and CA. c) ROS and additional inhibition of proteasomal β2 active site by SDT enable more accumulation of ubiquitinated proteins triggering enhanced ER stress after the combination treatment with BTZ and SDT. ER stress-induced calcium overload and ROS elevation lead to mitochondrial dysfunction. More importantly, the severe ER stress induced by the combination therapy triggers the activation of terminal UPR pathways including PERK/eIF2α/ATF4, ATF6, IRE1/JNK leading to cell death, with the evidence of upregulation of CHOP and caspase-12 activation

Automatic matches of the figure's words to Homo sapiens gene names (unchecked): LYST, CASC3, PSMA1, PSMA2, PSMA3, PSMA4, PSMA5, PSMA6, PSMA7, PSMA8, PSMB1, PSMB10, PSMB2, PSMB3, PSMB4, PSMB5, PSMB6, PSMB7, PSMB8, PSMB9, PSMC1, PSMC2, PSMC3, PSMC4, PSMC5, PSMC6, PSMD1, PSMD10, PSMD11, PSMD12, PSMD13, PSMD14, PSMD2, PSMD3, PSMD4, PSMD5, PSMD6, PSMD7, PSMD8, PSMD9, PSME1, PSME2, PSME3, PSMF1, SEM1, USP5, EIF2AK3, ATF6, MAPK8, MAPK9, MAPK10, ATF4, CASP1, CASP2, CASP4, CASP5, CASP6, CASP8, CASP9, CASP10, CASP12, CASP14, CASP3, CASP7, DDIT3
